# PP2A holoenzyme assembly regulatory complex, IGBP1-PPP2CB variant
Organism: Homo sapiens
Complex Portal accession: CPX-27472
Also called: IBP1-PPP2CA complex
Assembly: Heterodimer

Complex regulates phosphatase homeostasis by binding and sequestering free PPP2CA, protecting it from ubiquitin-mediated degradation and premature phosphatase activity. This preserves a regulated pool of PPP2CA catalytic subunits that can later be mobilized for assembly into functional PP2A holoenzymes, contributing to controlled PP2A biogenesis, signal-dependent activation, and phosphatase homeostasis.

Properties: IGBP1 preferentially binds a partially folded inactive conformation of PPP2CA, stabilizing it in a latent form, preventing catalytic activity. IGBP1 binding PPP2CA also sterically shields a lys-41 ubiquitination site thereby reducing ubiquitination and protecting PPPC2A from proteasomal degradation.

Gene Ontology: cytoplasm (GO:0005737); cellular homeostasis (GO:0019725); regulation of phosphatase activity (GO:0010921); protein sequestering activity (GO:0140311)

Components:
1. PPP2CB (Serine/threonine-protein phosphatase 2A catalytic subunit beta isoform, UniProt P62714), 1 copy
2. IGBP1 (Immunoglobulin-binding protein 1, UniProt P78318), 1 copy

Evidence: physical interaction evidence used in manual assertion (ECO:0000353); intact:EBI-8673247
References: PMID 34998390, PMID 23591866, PMID 21454489